MNXR131640: diacylglycerol kinase (ATP)

Reaction: Dihexanoyl phosphatidic acid (MNXM167643) + ADP (MNXM40333) = sn-1,2-Dihexanoylglycerol (MNXM169117) + ATP (MNXM3)
Not balanced or not checked.
Compounds:
- Dihexanoyl phosphatidic acid (MNXM167643; sabiorkM:28206)
- ADP (MNXM40333; chebi:456216), C10H12N5O10P2, charge -3, SMILES NC1=NC=NC2=C1N=CN2[C@@H]1O[C@H](COP(=O)([O-])OP(=O)([O-])[O-])[C@@H](O)[C@H]1O
- sn-1,2-Dihexanoylglycerol (MNXM169117; sabiorkM:28207)
- ATP (MNXM3; chebi:30616), C10H12N5O13P3, charge -4, SMILES NC1=NC=NC2=C1N=CN2[C@@H]1O[C@H](COP(=O)([O-])OP(=O)([O-])OP(=O)([O-])[O-])[C@@H](O)[C@H]1O
EC numbers: 2.7.1.107 (diacylglycerol kinase (ATP))

The same reaction in each source database:
- SABIO-RK 12970: ATP + sn-1,2-Dihexanoylglycerol = ADP + Dihexanoyl phosphatidic acid
